Category: hormone
Organism: Homo sapiens
Source: ICELLNET, functional category of intercellular communication
Parent category: receptor

Members (2):
GALR2, GALR3